Pathway figure: HIF–SIRT1–mTOR interplay within immune cell metabolism
Paper: Hypoxia-Inducible Factor 1-α in Autoimmune Diseases—Insights from the Paradigm of Hashimoto’s Thyroiditis: A Narrative Review. Nika Srb, et al. Med Sci (Basel). 2026 Mar;14(1). PMC12922090, F2
Text mining of the figure suggests these Mus musculus genes: Sirt1, Hif1a, Mtor

Caption: HIF–SIRT1–mTOR interplay within immune cell metabolism. T cell proliferation could be limited by SIRT1 by both downregulating signal transducer and activator of transcription 5 (STAT5) expression, thus suppressing pSTAT5 signaling. SIRT1 plays a crucial role in Th9 cell differentiation by regulating the glycolysis pathway and the mTOR-HIF-1α signaling pathway. Increased SIRT1 activity in response to phagocytic stimuli potentially modifies the Th1/Th17 balance during immunological disorders. When combined with the inhibitory effects of IFN-γ and IL-17 on pathogenic Th17 differentiation, specific deletion of SIRT1 in dendritic cells suppressed Th17 differentiation during inflammation. Adapted from Servier Medical Art “https://smart.servier.com (accessed on 10 December 2025)”, licensed under CC BY 4.0 “https://creativecommons.org/licenses/by/4.0/ (accessed on 10 December 2025)”. → mean activation and --| means inhibition
